Relations of Homo sapiens IFRD1 in Comparative Toxicogenomics Database, through Pathway Commons
Gene-to-gene relations here were derived automatically, often by joining two papers through a shared chemical. They need not mean that one gene acts on the other.

IFRD1 has its expression controlled by NOG [PMID 27188386].
IFRD1 has its state changed by OGA.
IFRD1 is affected by 1-chloro-2,4-dinitrobenzene [PMID 17374397]; 1-nitropyrene [PMID 19041380]; 14-Deoxy-11,12-didehydroandrographolide [PMID 22101062]; 17beta-estradiol [PMID 16514628, 20106945, 31614463, 32145629]; 2,2',4,4'-Tetrabromodiphenyl ether [PMID 19095052]; 2,3,7,8-tetrachlorodibenzodioxine [PMID 29704546]; 2,3-dimethoxynaphthalene-1,4-dione [PMID 17547211]; 4-(ethoxymethylene)-2-phenyloxazol-5-one [PMID 17374397]; Arsenic [PMID 18414638]; Arsenic Trioxide [PMID 17547211, 20458559, 24356939]; CH-223191 [PMID 29704546]; Copper [PMID 20971185]; Mercury [PMID 17547211]; N(alpha)-methyl-L-tryptophan [PMID 31054353]; N-acetyl-L-cysteine [PMID 18723479]; N-methyl-4-phenylpyridinium [PMID 24810058, 28801915]; N-methyl-N'-nitro-N-nitrosoguanidine [PMID 12634122]; Resveratrol [PMID 12002526]; S-(1,2-dichlorovinyl)-L-cysteine [PMID 33725128]; Silver [PMID 26014281]; Vincristine [PMID 23649840]; Zinc deficiency [PMID 18593933]; acrolein [PMID 32699268]; afimoxifene [PMID 16514628]; aflatoxin B1 [PMID 19770486, 27153756, 33354967].
IFRD1 is affected by alpha-pinene [PMID 32699268]; ampicillin [PMID 21632981]; antimony(0) [PMID 17547211]; antimycin A [PMID 33512557]; aristolochic acid A [PMID 33212167]; arsenite(3-) [PMID 22959463]; benzo[a]pyrene [PMID 21569818, 21632981, 24356939, 26238291, 27901495]; benzo[a]pyrene diol epoxide I [PMID 19150397]; bilirubin IXalpha [PMID 20196124]; bisphenol A [PMID 20170705, 20678512, 21786754, 25181051, 30903817, 32145629]; butanal [PMID 26079696]; cadmium atom [PMID 21120746, 31738976]; caffeine [PMID 35688186]; carbamazepine [PMID 25979313]; cobalt dichloride [PMID 19320972, 19376846, 24386269]; copper(II) sulfate [PMID 19549813]; crocidolite asbestos [PMID 18687144]; cyclophosphamide [PMID 24356939]; cyclosporin A [PMID 20106945, 21632981, 25562108, 27989131]; cylindrospermopsin [PMID 24921660]; deguelin [PMID 33512557]; dicrotophos [PMID 28302478]; diethyl maleate [PMID 33545341]; dipotassium bis[mu-tartrato(4-)]diantimonate(2-) trihydrate [PMID 17547211]; disodium selenite [PMID 24383545].
IFRD1 is affected by dorsomorphin [PMID 27188386]; elesclomol [PMID 18723479]; enzyme inhibitor [PMID 23301498]; ethyl methanesulfonate [PMID 23649840]; fenpyroximate [PMID 33512557]; formaldehyde [PMID 20655997, 23649840]; fulvestrant [PMID 16514628]; hydralazine [PMID 17183730]; hydrogen peroxide [PMID 20044591]; hydroquinone [PMID 31256213]; isotretinoin [PMID 20436886]; mercury dibromide [PMID 27188386]; methyl methanesulfonate [PMID 23649840, 26011545]; methylarsonous acid [PMID 24625837]; methylisothiazolinone [PMID 31629900]; methylmercury chloride [PMID 28001369]; methylparaben [PMID 31745603]; nickel sulfate [PMID 17374397]; ochratoxin A [PMID 24356939]; ozone [PMID 32699268, 35430440]; p-chloromercuribenzoic acid [PMID 27188386]; paracetamol [PMID 11264010, 17202762, 18346771, 18544908, 21420995, 29067470 and 2 more]; perfluorononanoic acid [PMID 32588087]; perfluorooctanoic acid [PMID 19162173, 26879310, 32588087]; phenobarbital [PMID 19159669].
IFRD1 is affected by phenylmercury acetate [PMID 26272509, 27188386]; picoxystrobin [PMID 33512557]; progesterone [PMID 18037150]; pyrimidifen [PMID 33512557]; raloxifene hydrochloride [PMID 16514628]; ribonucleotide; rotenone [PMID 33512557]; sarin [PMID 19522546]; silicon dioxide [PMID 25351596, 25895662]; sodium arsenite [PMID 28595984, 34032870]; sulindac sulfide [PMID 12734198]; thapsigargin [PMID 29453283]; thifluzamide [PMID 33512557]; troglitazone [PMID 19140230]; tunicamycin [PMID 29453283, 33545341]; urethane [PMID 28818685]; valproic acid [PMID 17183730, 17292431, 25979313, 28001369, 29154799]; volatile organic compound [PMID 32699268].